1-Radyl-2-acyl-sn-glycero-3-phosphocholine (cpd12678) in ModelSEED biochemistry

formula C9H18NO7PR2, charge 0, mass 285.0; SMILES *OC[C@H](COP(=O)([O-])OCC[N+](C)(C)C)OC(*)=O

Synonyms: 1-Organyl-2-acyl-sn-glycero-3-phosphocholine; 2-Acyl-1-alkyl-sn-glycero-3-phosphocholine

KEGG C05212

Formed in:
- 1-Alkyl-sn-glycero-3-phosphocholine + Acyl-CoA <=> CoA + 1-Radyl-2-acyl-sn-glycero-3-phosphocholine (rxn06379, EC 2.3.1.23, 2.3.1.63)
- CDPcholine + 1-Alkyl-2-acylglycerol <=> CMP + H+ + 1-Radyl-2-acyl-sn-glycero-3-phosphocholine (rxn07266, EC 2.7.8.2)
Consumed in:
- 1-Radyl-2-lyso-sn-glycero-3-phosphoethanolamine + 1-Radyl-2-acyl-sn-glycero-3-phosphocholine <=> 1-Alkyl-sn-glycero-3-phosphocholine + 1-Alkyl-2-acylglycerophosphoethanolamine (rxn06772, EC 2.3.1.148)
- H2O + 1-Radyl-2-acyl-sn-glycero-3-phosphocholine <=> Carboxylic acid + 1-Alkyl-sn-glycero-3-phosphocholine (rxn07264, EC 3.1.1.4)